MK 2206
Danio rerio, Comparative Toxicogenomics Database, MeSH C548887

Effects on cell and tissue processes:
- MK 2206 affects liver development, in Liver (PMID 30641053)
